Gluconeogenesis in Microcystis aeruginosa (strain NIES-843 / IAM M-2473)

Class: Carbohydrate biosynthesis

Member: Glucose-6-phosphate isomerase, gene pgi (MAE_16590), UniProt B0JVE7, EC 5.3.1.9
  alpha-D-glucose 6-phosphate = beta-D-fructose 6-phosphate [RHEA:11816]
  Location: Cytoplasm
  Evidence for the pathway: by sequence model
